# 2-oxoglutarate:glyoxylate succinaldehydetransferase (decarboxylating)
KEGG reaction R00474
Also called: 2-hydroxy-3-oxoadipate glyoxylate-lyase (carboxylating)

## Equation
2-Hydroxy-3-oxoadipate + CO2 <=> 2-Oxoglutarate + Glyoxylate

## Compounds
* CO2 (C00011, CO2)
* 2-Oxoglutarate (C00026, C5H6O5)
* Glyoxylate (C00048, C2H2O3)
* 2-Hydroxy-3-oxoadipate (C03217, C6H8O6)

## Substrate-product pairs
* Glyoxylate / 2-Hydroxy-3-oxoadipate (RC00309)

## Pathways
* Glyoxylate and dicarboxylate metabolism (map00630)

## Enzymes
* 4.1.3.16 4-hydroxy-2-oxoglutarate aldolase (EC 2.2.1.5)

## Orthologs
* multifunctional 2-oxoglutarate metabolism enzyme (kgd, K01616)

## Cross-references
* RHEA: 14344
